FAF1 (Homo sapiens): relations recorded in Comparative Toxicogenomics Database
Gene-to-gene relations here were derived automatically, often by joining two papers through a shared chemical. They need not mean that one gene acts on the other.

FAF1 has its state changed by OGA.
FAF1 is affected by 2,3,7,8-tetrachlorodibenzodioxine [PMID 21570461, 22574217]; 4-hydroxyphenyl retinamide [PMID 16570282]; FR900359 [PMID 37730182]; aflatoxin B1 [PMID 20106945, 21641981, 22100608, 27153756]; all-trans-retinoic acid [PMID 33167477]; aristolochic acid A [PMID 33212167]; benzo[a]pyrene [PMID 20064835, 20106945, 21632981, 22316170, 26238291, 30157460]; benzo[a]pyrene diol epoxide I [PMID 20382639, 26238291]; bis(2-chloroethyl) sulfide [PMID 25102026]; bortezomib [PMID 17895889]; cisplatin [PMID 19561079, 27392435]; coumarin [PMID 35688186]; crocidolite asbestos [PMID 17331233, 19223589]; cyclosporin A [PMID 20106945, 25562108]; disodium selenite [PMID 18175754]; enzyme inhibitor [PMID 23301498]; fulvestrant [PMID 31601247]; ivermectin [PMID 32959892]; lead(0) [PMID 19921347]; menadione [PMID 20044591]; methylmercury chloride [PMID 28001369]; rofecoxib [PMID 17070997]; tunicamycin [PMID 22378314]; urethane [PMID 28818685]; valproic acid [PMID 17292431, 23179753, 25979313, 29154799].
FAF1 is in a complex with VCP [PMID 11740563, 12847084, 14681455, 17202270, 21645854, 21739474 and 5 more].